pyrimidine metabolism in an organism that the file does not name
Subsystem of OptFlux repository model iSR432, a genome-scale metabolic model of an organism that the file does not name. It holds 22 reactions.

1. nucleoside-diphosphatekinase(ATP:UDP) (NDPK2), EC 2.7.4.6
   ATP C10H12N5O13P3 + UDP C9H11N2O12P2 <=> ADP C10H12N5O10P2 + UTP C9H11N2O15P3  (cytosol)

2. CTPsynthase(NH3) (CTPS1), EC 6.3.4.2
   ATP C10H12N5O13P3 + Ammonium + UTP C9H11N2O15P3 => ADP C10H12N5O10P2 + CTP C9H12N3O14P3 + 2 H+ + Phosphate  (cytosol)

3. nucleoside-diphosphatekinase(ATP:CDP) (NDPK3), EC 2.7.4.6
   ATP C10H12N5O13P3 + CDP C9H12N3O11P2 <=> ADP C10H12N5O10P2 + CTP C9H12N3O14P3  (cytosol)

4. carbamoyl-phosphatesynthase(glutamine-hydrolysing) (CBPS), EC 6.3.5.5
   2 ATP C10H12N5O13P3 + gln-L + H2O + Bicarbonate => 2 ADP C10H12N5O10P2 + Carbamoyl phosphate + glu-L + 2 H+ + Phosphate  (cytosol)

5. aspartatecarbamoyltransferase (ASPCT), EC 2.1.3.2
   asp-L + Carbamoyl phosphate => N-Carbamoyl-L-aspartate + H+ + Phosphate  (cytosol)

6. dihydroorotase (DHORTS), EC 3.5.2.3
   (S)-Dihydroorotate + H2O <=> N-Carbamoyl-L-aspartate + H+  (cytosol)

7. thymidinekinase(ATP:thymidine) (TMDK1), EC 2.7.1.21
   ATP C10H12N5O13P3 + Thymidine C10H14N2O5 => ADP C10H12N5O10P2 + DTMP C10H13N2O8P + H+  (cytosol)

8. dTMPkinase (DTMPK), EC 2.7.4.9
   ATP C10H12N5O13P3 + DTMP C10H13N2O8P <=> ADP C10H12N5O10P2 + DTDP C10H13N2O11P2  (cytosol)

9. nucleoside-diphosphatekinase(ATP:dTDP) (NDPK4), EC 2.7.4.6
   ATP C10H12N5O13P3 + DTDP C10H13N2O11P2 <=> ADP C10H12N5O10P2 + DTTP C10H13N2O14P3  (cytosol)

10. orotatephosphoribosyltransferase (ORPT), EC 2.4.1.10
   Orotidine 5'-phosphate + Diphosphate <=> Orotate C5H3N2O4 + 5-Phospho-alpha-D-ribose 1-diphosphate  (cytosol)

11. uracilphosphoribosyltransferase (UPPRT), EC 2.4.2.9
   5-Phospho-alpha-D-ribose 1-diphosphate + Uracil => Diphosphate + UMP C9H11N2O9P  (cytosol)

12. cytidylatekinase(CMP) (CYTK1), EC 2.7.4.14
   ATP C10H12N5O13P3 + CMP C9H12N3O8P <=> ADP C10H12N5O10P2 + CDP C9H12N3O11P2  (cytosol)

13. ribonucleoside-diphosphatereductase(CDP) (RNDR3), EC 1.17.4.1
   CDP C9H12N3O11P2 + Reduced thioredoxin => DCDP C9H12N3O10P2 + H2O + Oxidized thioredoxin  (cytosol)

14. nucleoside-diphosphatekinase(ATP:dCDP) (NDPK7), EC 2.7.4.6
   ATP C10H12N5O13P3 + DCDP C9H12N3O10P2 <=> ADP C10H12N5O10P2 + DCTP C9H12N3O13P3  (cytosol)

15. cytidylatekinase(dCMP) (CYTK2), EC 2.7.4.14
   ATP C10H12N5O13P3 + DCMP C9H12N3O7P <=> ADP C10H12N5O10P2 + DCDP C9H12N3O10P2  (cytosol)

16. thioredoxinreductase(NADPH) (TRDR), EC 1.8.1.9
   H+ + NADPH + Oxidized thioredoxin => NADP+ + Reduced thioredoxin  (cytosol)

17. ribonucleoside-diphosphatereductase(UDP) (RNDR4), EC 1.17.4.1
   Reduced thioredoxin + UDP C9H11N2O12P2 => DUDP C9H11N2O11P2 + H2O + Oxidized thioredoxin  (cytosol)

18. nucleoside-diphosphatekinase(ATP:dUDP) (NDPK6), EC 2.7.4.6
   ATP C10H12N5O13P3 + DUDP C9H11N2O11P2 <=> ADP C10H12N5O10P2 + DUTP C9H11N2O14P3  (cytosol)

19. dUTPdiphosphatase (DUTPDP), EC 3.6.1.23
   DUTP C9H11N2O14P3 + H2O => DUMP C9H11N2O8P + H+ + Diphosphate  (cytosol)

20. thymidylatesynthase (TMDS), EC 2.1.1.45
   DUMP C9H11N2O8P + 5,10-Methylenetetrahydrofolate => 7,8-Dihydrofolate + DTMP C10H13N2O8P  (cytosol)

21. orotidine-5'-phosphatedecarboxylase (OMPDC), EC 4.1.1.23
   H+ + Orotidine 5'-phosphate => CO2 + UMP C9H11N2O9P  (cytosol)

22. dihydooroticaciddehydrogenase(quinone8) (DHORD2), EC 1.3.3.1
   (S)-Dihydroorotate + NAD+ => Orotate C5H3N2O4 + NADH + H+  (cytosol)